Regulon: AT1G12630 regulon
Species: Arabidopsis thaliana
Database: AGRIS AtRegNet
Regulator gene: Integrase-type DNA-binding superfamily protein

Targets (3):
- C4H (AT2G30490), cinnamate-4-hydroxylase: direct, Taylor-Teeples et al. 2014, PMID 25533953
- AT4G35160, O-methyltransferase family protein: direct, Taylor-Teeples et al. 2014, PMID 25533953
- HCT (AT5G48930), hydroxycinnamoyl-CoA shikimate/quinate hydroxycinnamoyl transferase: direct, Taylor-Teeples et al. 2014, PMID 25533953
